One subsystem of iSynCJ816, a genome-scale metabolic model of Synechocystis sp. PCC 6803: 10 reactions and 11 genes.
The model file names no subsystems; reactions are grouped by the subsystem or pathway that their identifiers have in BiGG, VMH, KEGG or MetaCyc, so a group may be only a fragment of its pathway.

1. Phosphoribosylpyrophosphate synthetase, EC 2.7.6.1
   ATP C10H12N5O13P3 + Alpha-D-Ribose 5-phosphate <=> AMP C10H12N5O7P + H+ + 5-Phospho-alpha-D-ribose 1-diphosphate  (cytosol)
   Genes: SGL_RS15555

2. ATP phosphoribosyltransferase, EC 2.4.2.17
   ATP C10H12N5O13P3 + 5-Phospho-alpha-D-ribose 1-diphosphate => Diphosphate + 1-(5-Phosphoribosyl)-ATP  (cytosol)
   Genes: SGL_RS16845 and SGL_RS17420

3. Phosphoribosyl-ATP pyrophosphatase, EC 3.6.1.31
   H2O + 1-(5-Phosphoribosyl)-ATP => H+ + Diphosphate + 1-(5-Phosphoribosyl)-AMP  (cytosol)
   Genes: SGL_RS18375

4. Phosphoribosyl-AMP cyclohydrolase, EC 3.5.4.19
   H2O + 1-(5-Phosphoribosyl)-AMP => 1-(5-Phosphoribosyl)-5-[(5-phosphoribosylamino)methylideneamino]imidazole-4-carboxamide  (cytosol)
   Genes: SGL_RS18375

5. 1-(5-phosphoribosyl)-5-[(5-phosphoribosylamino)methylideneamino)imidazole-4-carboxamide isomerase, EC 5.3.1.16
   1-(5-Phosphoribosyl)-5-[(5-phosphoribosylamino)methylideneamino]imidazole-4-carboxamide => 5-[(5-phospho-1-deoxyribulos-1-ylamino)methylideneamino]-1-(5-phosphoribosyl)imidazole-4-carboxamide  (cytosol)
   Genes: SGL_RS17225

6. Imidazole-glycerol-3-phosphate synthase, EC 4.1.3.-, 2.4.2.-
   L-Glutamine + 5-[(5-phospho-1-deoxyribulos-1-ylamino)methylideneamino]-1-(5-phosphoribosyl)imidazole-4-carboxamide => 5-Amino-1-(5-Phospho-D-ribosyl)imidazole-4-carboxamide + D-erythro-1-(Imidazol-4-yl)glycerol 3-phosphate + L-Glutamate + H+  (cytosol)
   Genes: hisF [SGL_RS10250] or hisH [SGL_RS15330]

7. Imidazoleglycerol-phosphate dehydratase, EC 4.2.1.19
   D-erythro-1-(Imidazol-4-yl)glycerol 3-phosphate => H2O + 3-(Imidazol-4-yl)-2-oxopropyl phosphate  (cytosol)
   Genes: hisB [SGL_RS15395]

8. Histidinol-phosphate transaminase, EC 2.6.1.9
   L-Glutamate + 3-(Imidazol-4-yl)-2-oxopropyl phosphate <=> 2-Oxoglutarate + L-Histidinol phosphate  (cytosol)
   Genes: hisC [SGL_RS08515]

9. Histidinol-phosphatase, EC 3.1.3.15
   H2O + L-Histidinol phosphate => L-Histidinol + Phosphate  (cytosol)
   Genes: SGL_RS15280

10. Imidazole acetaldeyde dehydrogenase, EC 1.2.1.3
   H2O + Imidazole-4-acetaldehyde + NAD+ => 2 H+ + Imidazole-4-acetate + NADH  (cytosol)
   Genes: SGL_RS15360

Genes: SGL_RS18375, SGL_RS16845, SGL_RS17420, SGL_RS17225, hisB, hisF, hisH, SGL_RS15280, SGL_RS15555, hisC, SGL_RS15360

Subsystem: Histidine metabolism